A compound

Properties:
- Formula: C28H39ClN7O17P3S
- Exact mass: 905.1025
- Mol weight: 906.09

Reactions:
- ATP + 4-Chlorobenzoate + CoA <=> AMP + Diphosphate + this compound (R03932, EC 6.2.1.33)
- this compound + H2O <=> 4-Hydroxybenzoyl-CoA + Cl- + H+ (R04101, EC 3.8.1.7)
- this compound + Hydrochloric acid + NADP+ <=> 2,4-Dichlorobenzoyl-CoA + NADPH + H+ (R05276, EC 1.21.1.2)

Pathways:
- Fluorobenzoate degradation (map00364)
- Metabolic pathways (map01100)
- Microbial metabolism in diverse environments (map01120)

The compound described above: 4-Chlorobenzoyl-CoA
KEGG compound C06387

Cross-references:
- PubChem: 8623
- ChEBI: 15498
- J-GLOBAL: J764.158C
